# beta-D-Glucosylpoly(ribitol phosphate)
KEGG compound C04429

[Properties]
- Formula: (C11H21O12P)n

[Reactions]
- UDP-glucose + Poly(ribitol phosphate) <=> UDP + beta-D-Glucosylpoly(ribitol phosphate) (R02716, EC 2.4.1.53)

[Comment]
- Same as: G10559

[Cross-references]
- PubChem: 7061
